A lipid-related gene of Rattus norvegicus (LIPID MAPS Proteome Database).

Summary: human homolog may play a role in vesicle-mediated transport in polarized intestinal cells [RGD, Feb 2006]
Function: Regulates integrin internalization and recycling, but does not influence the traffic of endosomally translocated receptors in general. As a result, may regulate cell adhesion and migration. During the mitosis of adherent cells, controls the endosomal trafficking of integrins which is required for the successful completion of cytokinesis (By similarity)
Similarity: Belongs to the small GTPase superfamily. Rab family
Subcellular Location: Endoplasmic reticulum membrane; Lipid- anchor. Golgi apparatus membrane. Early endosome membrane. Cytoplasmic vesicle membrane .
Subunit: Interacts with the cytoplasmic tail of integrins ITGA1, ITGA2, ITGA5, ITGA6, ITGA11 and ITGB1; this interaction is dependent upon its GDP/GTP cycle
GO function: GDP binding (ISS); GTP binding (ISS); GTPase activity (ISS)
GO process: protein transport (IEA); small GTPase mediated signal transduction (IEA)
GO component: Golgi apparatus (IEA); cytoplasmic vesicle (IEA); endoplasmic reticulum (IEA); endosome (IEA); extracellular vesicular exosome (IEA); membrane (IEA)
Domains: P-loop containing nucleoside triphosphate hydrolase; Small GTP-binding protein domain; Small GTPase superfamily; Small GTPase superfamily, Rab type

Together, these records describe Rab21, RAB21, member RAS oncogene family (Rattus norvegicus).